SBML model, repository idlip/cg-pipeline: Vitamin B2 (riboflavin) metabolism

Organism: Homo sapiens
Publication: PMID 4915004
Annotated as: Reactome R-HSA-196843, GO:0006771

Riboflavin (vitamin B2, E101) is an essential component for the cofactors FAD (flavin-adenine dinucleotide) and FMN (flavin mononucleotide). Together with NAD+ and NADP+, FAD and FMN are important hydrogen carriers and take part in more than 100 redox reactions involved in energy metabolism. Riboflavin is present in many vegetables and meat and during digestion, various flavoproteins from food are degraded and riboflavin is resorbed. The major degradation and excretion product in humans is riboflavin (Rivlin 1970).

Compartments: cytosol GO:0005829; extracellular region GO:0005576; plasma membrane GO:0005886

Species
- H+ [cytosol]: symbol species_70106; CHEBI:15378; Reactome R-ALL-70106. Derived from a Reactome SimpleEntity. This is a small compound
- RIB [extracellular region]: symbol species_3165253; CHEBI:57986; Reactome R-ALL-3165253. Derived from a Reactome SimpleEntity. This is a small compound
- PPi [cytosol]: symbol species_111294; CHEBI:33019; Reactome R-ALL-111294. Derived from a Reactome SimpleEntity. This is a small compound
- FAD [cytosol]: symbol species_29386; CHEBI:57692; Reactome R-ALL-29386. Derived from a Reactome SimpleEntity. This is a small compound
- AMP [cytosol]: symbol species_76577; CHEBI:456215; Reactome R-ALL-76577. Derived from a Reactome SimpleEntity. This is a small compound
- RFK:Mg2+ [cytosol]: symbol species_196954; Reactome R-HSA-196954; UniProt Q969G6 RFK; CHEBI:18420; Reactome R-MMU-196954; Reactome R-RNO-196954; Reactome R-CFA-196954; Reactome R-BTA-196954; Reactome R-SSC-196954. Derived from a Reactome Complex. Here is Reactomes nested structure for this complex: (Q969G6, 18420). Reactome uses a nested structure for complexes, which cannot be fully represented in SBML Level 3 Version 1 core
- ATP [cytosol]: symbol species_113592; CHEBI:30616; Reactome R-ALL-113592. Derived from a Reactome SimpleEntity. This is a small compound
- FMN [cytosol]: symbol species_73524; CHEBI:58210; Reactome R-ALL-73524. Derived from a Reactome SimpleEntity. This is a small compound
- H2O [cytosol]: symbol species_29356; CHEBI:15377; Reactome R-ALL-29356. Derived from a Reactome SimpleEntity. This is a small compound
- 2xTRAP [cytosol]: symbol species_196946; Reactome R-HSA-196946; UniProt P13686 ACP5; Reactome R-MMU-196946; Reactome R-RNO-196946; Reactome R-CFA-196946; Reactome R-BTA-196946; Reactome R-SSC-196946; Reactome R-DRE-196946. Derived from a Reactome Complex. Here is Reactomes nested structure for this complex: (2xP13686). Reactome uses a nested structure for complexes, which cannot be fully represented in SBML Level 3 Version 1 core
- SLC52A1,2,3 [plasma membrane]: symbol species_8876278; Reactome R-HSA-8876278; UniProt Q9NWF4 SLC52A1; UniProt Q9HAB3 SLC52A2; UniProt Q9NQ40 SLC52A3; Reactome R-MMU-8876278; Reactome R-RNO-8876278; Reactome R-CFA-8876278; Reactome R-BTA-8876278. Derived from a Reactome DefinedSet. This is a list of alternative entities, any of which can perform the given function
- ADP [cytosol]: symbol species_29370; CHEBI:456216; Reactome R-ALL-29370. Derived from a Reactome SimpleEntity. This is a small compound
- 2xENPP1 [plasma membrane]: symbol species_196965; Reactome R-HSA-196965; UniProt P22413 ENPP1; Reactome R-MMU-196965; Reactome R-RNO-196965; Reactome R-CFA-196965; Reactome R-BTA-196965; Reactome R-SSC-196965; Reactome R-DRE-196965. Derived from a Reactome Complex. Here is Reactomes nested structure for this complex: (2xP22413). Reactome uses a nested structure for complexes, which cannot be fully represented in SBML Level 3 Version 1 core
- FLAD1 [cytosol]: symbol species_196980; UniProt Q8NFF5 FLAD1; Reactome R-HSA-196980; Reactome R-MMU-196980; Reactome R-RNO-196980; Reactome R-CFA-196980; Reactome R-BTA-196980; Reactome R-SSC-196980; Reactome R-DRE-196980. Derived from a Reactome EntityWithAccessionedSequence. This is a protein
- Pi [cytosol]: symbol species_29372; CHEBI:43474; Reactome R-ALL-29372. Derived from a Reactome SimpleEntity. This is a small compound
- RIB [cytosol]: symbol species_196931; CHEBI:57986; Reactome R-ALL-196931. Derived from a Reactome SimpleEntity. This is a small compound

Reactions
1. 2xTRAP hydrolyzes FMN to RIB: H2O [cytosol] + FMN [cytosol] => Pi [cytosol] + RIB [cytosol]
   catalyst: 2xTRAP [cytosol]
   Reactome R-HSA-196950, GO:0003993, EC 3.1.3.2, PMID 2775236
   Cytosolic, homodimeric tartrate-resistant acid phosphatase type 5 (TRAP) catalyzes the hydrolysis of flavin mononucleotide (FMN) to yield riboflavin (RIB) and orthophosphate.
2. 2xENPP1 hydrolyzes FAD to FMN: FAD [cytosol] + H2O [cytosol] => 2 H+ [cytosol] + AMP [cytosol] + FMN [cytosol]
   catalyst: 2xENPP1 [plasma membrane]
   Reactome R-HSA-196955, GO:0004551, EC 3.6.1.9, PMID 8001561
   Phosphatase action on flavin adenine dinucleotide (FAD) can reform flavin mononucleotide (FMN). The enzyme performing the reaction is nucleotide pyrophosphatase (ENPP1) and it exists as a homodimer on the plasma membrane.
3. SLC52A1,2,3 transport RIB from extracellular region to cytosol: RIB [extracellular region] => RIB [cytosol]
   catalyst: SLC52A1,2,3 [plasma membrane]
   inhibitors: FAD [cytosol], FMN [cytosol]
   Reactome R-HSA-3165230, GO:0032217, PMID 20463145, PMID 20206331, PMID 21110228, PMID 18632736, PMID 24264046
   The water-soluble vitamin riboflavin (RIB, vitamin B2) is essential for normal cellular functions. Three human riboflavin transporters mediate the transport of RIB into cells and play an important role in RIB homeostasis. The transporters are assigned to a new sub-family of the SLC superfamily; SLC52A1, SLC52A2 and SLC52A3 (aka RFVT1, RFVT2 and RFVT3 respectively). Solute carrier family 52, riboflavin transporter, member 1 (SLC52A1, RFVT1) is widely expressed with highest expression in the testis, placenta and small intestine (Yonezawa et al. 2008). Solute carrier family 52, riboflavin transporter, member 2 (SLC52A2, RFVT2) is highly expressed in brain, foetal brain and salivary gland (Yao et al. 2010). Solute carrier family 52, riboflavin transporter, member 3 (SLC52A3, RFVT3) transports
4. RFK:Mg2+ phosphorylates RIB: ATP [cytosol] + RIB [cytosol] => H+ [cytosol] + ADP [cytosol] + FMN [cytosol]
   catalyst: RFK:Mg2+ [cytosol]
   Reactome R-HSA-196964, GO:0008531, EC 2.7.1.26, PMID 12623014
   Phosphorylation of riboflavin (RIB) results in the formation of the first cofactor, flavin mononucleotide (FMN). This reaction is catalyzed by riboflavin kinase (RFK), a cytosolic enzyme existing as a monomer. It utilizes either zinc or magnesium ions in the reaction.
5. FLAD1 phosphorylates FMN: H+ [cytosol] + ATP [cytosol] + FMN [cytosol] => PPi [cytosol] + FAD [cytosol]
   catalyst: FLAD1 [cytosol]
   Reactome R-HSA-196929, GO:0003919, EC 2.7.7.2, PMID 16643857
   FMN can be phosphorylated and adenylated to produce the second cofactor from riboflavin origins, flavin adenine dinucleotide (FAD). The enzyme responsible , FMN adenylyltransferase (FLAD1 aka FAD synthase), is cytosolic and transfers a phosphate and an adenyl group from ATP to form FAD.